Tetradecanoylphorbol Acetate (part 12 of 18)
Oryctolagus cuniculus, Comparative Toxicogenomics Database, MeSH D013755

- [Tetradecanoylphorbol Acetate co-treated with Ionomycin] results in decreased expression of PARP14 mRNA (PMID 25613284)
- [Tetradecanoylphorbol Acetate co-treated with Ionomycin] results in increased expression of PARP2 mRNA (PMID 25613284)
- [Tetradecanoylphorbol Acetate co-treated with Ionomycin] results in decreased expression of PARP4 mRNA (PMID 25613284)
- [Tetradecanoylphorbol Acetate co-treated with Ionomycin] results in increased expression of PARP8 mRNA (PMID 25613284)
- [Tetradecanoylphorbol Acetate co-treated with Ionomycin] results in decreased expression of PARP9 mRNA (PMID 25613284)
- [Tetradecanoylphorbol Acetate co-treated with Ionomycin] results in increased expression of PARS2 mRNA (PMID 25613284)
- [Tetradecanoylphorbol Acetate co-treated with Ionomycin] results in decreased expression of PARVG mRNA (PMID 25613284)
- [Tetradecanoylphorbol Acetate co-treated with Ionomycin] results in increased expression of PATL1 mRNA (PMID 25613284)
- [Tetradecanoylphorbol Acetate co-treated with Ionomycin] results in decreased expression of PAWR mRNA (PMID 25613284)
- [Tetradecanoylphorbol Acetate co-treated with Ionomycin] results in decreased expression of PAX5 mRNA (PMID 25613284)
- [Tetradecanoylphorbol Acetate co-treated with Ionomycin] results in increased expression of PBDC1 mRNA (PMID 25613284)
- [Tetradecanoylphorbol Acetate co-treated with Ionomycin] affects the expression of PBK mRNA (PMID 25613284)
- [Tetradecanoylphorbol Acetate co-treated with Ionomycin] results in decreased expression of PBXIP1 mRNA (PMID 25613284)
- [Tetradecanoylphorbol Acetate co-treated with Ionomycin] results in decreased expression of PCBD2 mRNA (PMID 25613284)
- [Tetradecanoylphorbol Acetate co-treated with Ionomycin] results in increased expression of PCBP1 mRNA (PMID 25613284)
- [Tetradecanoylphorbol Acetate co-treated with Ionomycin] results in increased expression of PCBP2 mRNA (PMID 25613284)
- [Tetradecanoylphorbol Acetate co-treated with Ionomycin] results in increased expression of PCBP3 mRNA (PMID 25613284)
- [Tetradecanoylphorbol Acetate co-treated with Ionomycin] results in increased expression of PCCB mRNA (PMID 25613284)
- [Tetradecanoylphorbol Acetate co-treated with Ionomycin] results in increased expression of PCDH17 mRNA (PMID 25613284)
- [Tetradecanoylphorbol Acetate co-treated with Ionomycin] results in decreased expression of PCED1B mRNA (PMID 25613284)
- [Tetradecanoylphorbol Acetate co-treated with Ionomycin] results in increased expression of PCGF2 mRNA (PMID 25613284)
- [Tetradecanoylphorbol Acetate co-treated with Ionomycin] results in increased expression of PCGF6 mRNA (PMID 25613284)
- [Tetradecanoylphorbol Acetate co-treated with Ionomycin] results in increased expression of PCID2 mRNA (PMID 25613284)
- [Tetradecanoylphorbol Acetate co-treated with Ionomycin] results in increased expression of PCLAF mRNA (PMID 25613284)
- [Tetradecanoylphorbol Acetate co-treated with Ionomycin] results in increased expression of PCMT1 mRNA (PMID 25613284)
- [Tetradecanoylphorbol Acetate co-treated with Ionomycin] results in decreased expression of PCMTD1 mRNA (PMID 25613284)
- [Tetradecanoylphorbol Acetate co-treated with Ionomycin] results in decreased expression of PCMTD2 mRNA (PMID 25613284)
- [Tetradecanoylphorbol Acetate co-treated with Ionomycin] results in increased expression of PCNA mRNA (PMID 25613284)
- [Tetradecanoylphorbol Acetate co-treated with Ionomycin] results in increased expression of PCNP mRNA (PMID 25613284)
- [Tetradecanoylphorbol Acetate co-treated with Ionomycin] results in decreased expression of PCNT mRNA (PMID 25613284)
- [Tetradecanoylphorbol Acetate co-treated with Ionomycin] results in decreased expression of PCNX1 mRNA (PMID 25613284)
- [Tetradecanoylphorbol Acetate co-treated with Ionomycin] results in decreased expression of PCSK7 mRNA (PMID 25613284)
- [Tetradecanoylphorbol Acetate co-treated with Ionomycin] results in increased expression of PDAP1 mRNA (PMID 25613284)
- [Tetradecanoylphorbol Acetate co-treated with Ionomycin] results in increased expression of PDCD10 mRNA (PMID 25613284)
- [Tetradecanoylphorbol Acetate co-treated with Ionomycin] results in increased expression of PDCD2L mRNA (PMID 25613284)
- [Tetradecanoylphorbol Acetate co-treated with Ionomycin] results in decreased expression of PDCD4 mRNA (PMID 25613284)
- [Tetradecanoylphorbol Acetate co-treated with Ionomycin] results in increased expression of PDCD5 mRNA (PMID 25613284)
- [Tetradecanoylphorbol Acetate co-treated with Ionomycin] results in increased expression of PDCD6 mRNA (PMID 25613284)
- [Tetradecanoylphorbol Acetate co-treated with Ionomycin] results in decreased expression of PDE3B mRNA (PMID 25613284)
- [Tetradecanoylphorbol Acetate co-treated with Ionomycin] results in decreased expression of PDE4B mRNA (PMID 25613284)
- [Tetradecanoylphorbol Acetate co-treated with Ionomycin] results in decreased expression of PDE4D mRNA (PMID 25613284)
- [Tetradecanoylphorbol Acetate co-treated with Ionomycin] results in decreased expression of PDE5A mRNA (PMID 25613284)
- [Tetradecanoylphorbol Acetate co-treated with Ionomycin] results in increased expression of PDGFD mRNA (PMID 25613284)
- [Tetradecanoylphorbol Acetate co-treated with Ionomycin] results in decreased expression of PDGFRL mRNA (PMID 25613284)
- [Tetradecanoylphorbol Acetate co-treated with Ionomycin] results in increased expression of PDHX mRNA (PMID 25613284)
- [Tetradecanoylphorbol Acetate co-treated with Ionomycin] results in decreased expression of PDIA3 mRNA (PMID 25613284)
- [Tetradecanoylphorbol Acetate co-treated with Ionomycin] results in increased expression of PDIA6 mRNA (PMID 25613284)
- [Tetradecanoylphorbol Acetate co-treated with Ionomycin] results in decreased expression of PDK1 mRNA (PMID 25613284)
- [Tetradecanoylphorbol Acetate co-treated with Ionomycin] results in increased expression of PDLIM5 mRNA (PMID 25613284)
- [Tetradecanoylphorbol Acetate co-treated with Ionomycin] results in decreased expression of PDLIM7 mRNA (PMID 25613284)
- [Tetradecanoylphorbol Acetate co-treated with Ionomycin] results in increased expression of PDP1 mRNA (PMID 25613284)
- [Tetradecanoylphorbol Acetate co-treated with Ionomycin] results in decreased expression of PDPN mRNA (PMID 25613284)
- [Tetradecanoylphorbol Acetate co-treated with Ionomycin] affects the expression of PDPR mRNA (PMID 25613284)
- [Tetradecanoylphorbol Acetate co-treated with Ionomycin] results in increased expression of PDRG1 mRNA (PMID 25613284)
- [Tetradecanoylphorbol Acetate co-treated with Ionomycin] results in decreased expression of PDS5B mRNA (PMID 25613284)
- [Tetradecanoylphorbol Acetate co-treated with Ionomycin] affects the expression of PDSS2 mRNA (PMID 25613284)
- [Tetradecanoylphorbol Acetate co-treated with Ionomycin] results in increased expression of PDZD11 mRNA (PMID 25613284)
- [Tetradecanoylphorbol Acetate co-treated with Ionomycin] results in decreased expression of PEA15 mRNA (PMID 25613284)
- [Tetradecanoylphorbol Acetate co-treated with Ionomycin] results in increased expression of PEA15 mRNA (PMID 25613284)
- [Tetradecanoylphorbol Acetate co-treated with Ionomycin] affects the expression of PEBP1 mRNA (PMID 25613284)
- [Tetradecanoylphorbol Acetate co-treated with Ionomycin] results in decreased expression of PECAM1 mRNA (PMID 25613284)
- [Tetradecanoylphorbol Acetate co-treated with Ionomycin] results in decreased expression of PELI1 mRNA (PMID 25613284)
- [Tetradecanoylphorbol Acetate co-treated with Ionomycin] affects the expression of PELP1 mRNA (PMID 25613284)
- [Tetradecanoylphorbol Acetate co-treated with Ionomycin] results in decreased expression of PEPD mRNA (PMID 25613284)
- [Tetradecanoylphorbol Acetate co-treated with Ionomycin] results in increased expression of PER2 mRNA (PMID 25613284)
- [Tetradecanoylphorbol Acetate co-treated with Ionomycin] results in increased expression of PES1 mRNA (PMID 25613284)
- [Tetradecanoylphorbol Acetate co-treated with Ionomycin] affects the expression of PEX2 mRNA (PMID 25613284)
- [Tetradecanoylphorbol Acetate co-treated with Ionomycin] results in decreased expression of PEX26 mRNA (PMID 25613284)
- [Tetradecanoylphorbol Acetate co-treated with Ionomycin] results in increased expression of PEX3 mRNA (PMID 25613284)
- [Tetradecanoylphorbol Acetate co-treated with Ionomycin] results in increased expression of PEX5 mRNA (PMID 25613284)
- [Tetradecanoylphorbol Acetate co-treated with Ionomycin] results in increased expression of PEX6 mRNA (PMID 25613284)
- [Tetradecanoylphorbol Acetate co-treated with Ionomycin] results in decreased expression of PEX7 mRNA (PMID 25613284)
- [Tetradecanoylphorbol Acetate co-treated with Ionomycin] results in increased expression of PFAS mRNA (PMID 25613284)
- [Tetradecanoylphorbol Acetate co-treated with Ionomycin] results in increased expression of PFDN2 mRNA (PMID 25613284)
- [Tetradecanoylphorbol Acetate co-treated with Ionomycin] results in increased expression of PFDN4 mRNA (PMID 25613284)
- [Tetradecanoylphorbol Acetate co-treated with Ionomycin] results in increased expression of PFDN6 mRNA (PMID 25613284)
- [Tetradecanoylphorbol Acetate co-treated with Ionomycin] results in decreased expression of PFKFB4 mRNA (PMID 25613284)
- [Tetradecanoylphorbol Acetate co-treated with Ionomycin] results in increased expression of PFKM mRNA (PMID 25613284)
- [Tetradecanoylphorbol Acetate co-treated with Ionomycin] results in increased expression of PFKP mRNA (PMID 25613284)
- [Tetradecanoylphorbol Acetate co-treated with Ionomycin] results in decreased expression of PFN1 mRNA (PMID 25613284)
- [Tetradecanoylphorbol Acetate co-treated with Ionomycin] results in decreased expression of PFN2 mRNA (PMID 25613284)
- [Tetradecanoylphorbol Acetate co-treated with Ionomycin] results in decreased expression of PFN4 mRNA (PMID 25613284)
- [Tetradecanoylphorbol Acetate co-treated with Ionomycin] results in increased expression of PGAM1 mRNA (PMID 25613284)
- [Tetradecanoylphorbol Acetate co-treated with Ionomycin] results in decreased expression of PGD mRNA (PMID 25613284)
- [Tetradecanoylphorbol Acetate co-treated with Ionomycin] results in decreased expression of PGGT1B mRNA (PMID 25613284)
- [Tetradecanoylphorbol Acetate co-treated with Ionomycin] results in decreased expression of PGLYRP1 mRNA (PMID 25613284)
- [Tetradecanoylphorbol Acetate co-treated with Ionomycin] results in decreased expression of PGLYRP2 mRNA (PMID 25613284)
- [Tetradecanoylphorbol Acetate co-treated with Ionomycin] results in decreased expression of PGM2L1 mRNA (PMID 25613284)
- [Tetradecanoylphorbol Acetate co-treated with Ionomycin] results in increased expression of PGS1 mRNA (PMID 25613284)
- [Tetradecanoylphorbol Acetate co-treated with Ionomycin] results in increased expression of PHB1 mRNA (PMID 25613284)
- [Tetradecanoylphorbol Acetate co-treated with Ionomycin] results in increased expression of PHB2 mRNA (PMID 25613284)
- [Tetradecanoylphorbol Acetate co-treated with Ionomycin] results in decreased expression of PHC2 mRNA (PMID 25613284)
- [Tetradecanoylphorbol Acetate co-treated with Ionomycin] results in decreased expression of PHF1 mRNA (PMID 25613284)
- [Tetradecanoylphorbol Acetate co-treated with Ionomycin] results in decreased expression of PHF11 mRNA (PMID 25613284)
- [Tetradecanoylphorbol Acetate co-treated with Ionomycin] results in decreased expression of PHF12 mRNA (PMID 25613284)
- [Tetradecanoylphorbol Acetate co-treated with Ionomycin] results in decreased expression of PHF14 mRNA (PMID 25613284)
- [Tetradecanoylphorbol Acetate co-treated with Ionomycin] results in decreased expression of PHF21B mRNA (PMID 25613284)
- [Tetradecanoylphorbol Acetate co-treated with Ionomycin] results in decreased expression of PHF23 mRNA (PMID 25613284)
- [Tetradecanoylphorbol Acetate co-treated with Ionomycin] results in decreased expression of PHF3 mRNA (PMID 25613284)
- [Tetradecanoylphorbol Acetate co-treated with Ionomycin] results in increased expression of PHF5A mRNA (PMID 25613284)
- [Tetradecanoylphorbol Acetate co-treated with Ionomycin] results in increased expression of PHF6 mRNA (PMID 25613284)
- [Tetradecanoylphorbol Acetate co-treated with Ionomycin] results in increased expression of PHGDH mRNA (PMID 25613284)
- [Tetradecanoylphorbol Acetate co-treated with Ionomycin] results in decreased expression of PHIP mRNA (PMID 25613284)
- [Tetradecanoylphorbol Acetate co-treated with Ionomycin] results in increased expression of PHKA1 mRNA (PMID 25613284)
- [Tetradecanoylphorbol Acetate co-treated with Ionomycin] affects the expression of PHKB mRNA (PMID 25613284)
- [Tetradecanoylphorbol Acetate co-treated with Ionomycin] results in decreased expression of PHKG2 mRNA (PMID 25613284)
- [Tetradecanoylphorbol Acetate co-treated with Ionomycin] results in increased expression of PHLDA1 mRNA (PMID 25613284)
- [Tetradecanoylphorbol Acetate co-treated with Ionomycin] results in increased expression of PHLPP1 mRNA (PMID 25613284)
- [Tetradecanoylphorbol Acetate co-treated with Ionomycin] results in decreased expression of PHTF1 mRNA (PMID 25613284)
- [Tetradecanoylphorbol Acetate co-treated with Ionomycin] results in decreased expression of PHYKPL mRNA (PMID 25613284)
- [Tetradecanoylphorbol Acetate co-treated with Ionomycin] results in increased expression of PI4K2A mRNA (PMID 25613284)
- [Tetradecanoylphorbol Acetate co-treated with Ionomycin] results in decreased expression of PI4KB mRNA (PMID 25613284)
- [Tetradecanoylphorbol Acetate co-treated with Ionomycin] results in decreased expression of PIAS1 mRNA (PMID 25613284)
- [Tetradecanoylphorbol Acetate co-treated with Ionomycin] results in decreased expression of PIAS3 mRNA (PMID 25613284)
- [Tetradecanoylphorbol Acetate co-treated with Ionomycin] results in decreased expression of PIBF1 mRNA (PMID 25613284)
- [Tetradecanoylphorbol Acetate co-treated with Ionomycin] results in decreased expression of PID1 mRNA (PMID 25613284)
- [Tetradecanoylphorbol Acetate co-treated with Ionomycin] affects the expression of PIGF mRNA (PMID 25613284)
- [Tetradecanoylphorbol Acetate co-treated with Ionomycin] results in decreased expression of PIGG mRNA (PMID 25613284)
- [Tetradecanoylphorbol Acetate co-treated with Ionomycin] results in decreased expression of PIGK mRNA (PMID 25613284)
- [Tetradecanoylphorbol Acetate co-treated with Ionomycin] results in increased expression of PIGQ mRNA (PMID 25613284)
- [Tetradecanoylphorbol Acetate co-treated with Ionomycin] results in increased expression of PIGR mRNA (PMID 25613284)
- [Tetradecanoylphorbol Acetate co-treated with Ionomycin] results in decreased expression of PIGV mRNA (PMID 25613284)
- [Tetradecanoylphorbol Acetate co-treated with Ionomycin] results in decreased expression of PIK3C2B mRNA (PMID 25613284)
- [Tetradecanoylphorbol Acetate co-treated with Ionomycin] results in decreased expression of PIK3CD mRNA (PMID 25613284)
- [Tetradecanoylphorbol Acetate co-treated with Ionomycin] results in decreased expression of PIK3R1 mRNA (PMID 25613284)
- [Tetradecanoylphorbol Acetate co-treated with Ionomycin] results in decreased expression of PIK3R5 mRNA (PMID 25613284)
- [Tetradecanoylphorbol Acetate co-treated with Ionomycin] results in increased expression of PIM1 mRNA (PMID 25613284)
- [Tetradecanoylphorbol Acetate co-treated with Ionomycin] results in decreased expression of PINK1 mRNA (PMID 25613284)
- [Tetradecanoylphorbol Acetate co-treated with Ionomycin] results in increased expression of PINX1 mRNA (PMID 25613284)
- [Tetradecanoylphorbol Acetate co-treated with Ionomycin] results in increased expression of PIP5K1A mRNA (PMID 25613284)
- [Tetradecanoylphorbol Acetate co-treated with Ionomycin] results in decreased expression of PIR mRNA (PMID 25613284)
- [Tetradecanoylphorbol Acetate co-treated with Ionomycin] results in increased expression of PISD mRNA (PMID 25613284)
- [Tetradecanoylphorbol Acetate co-treated with Ionomycin] results in increased expression of PITPNB mRNA (PMID 25613284)
- [Tetradecanoylphorbol Acetate co-treated with Ionomycin] results in decreased expression of PITPNC1 mRNA (PMID 25613284)
- [Tetradecanoylphorbol Acetate co-treated with Ionomycin] results in increased expression of PITRM1 mRNA (PMID 25613284)
- [Tetradecanoylphorbol Acetate co-treated with Ionomycin] results in decreased expression of PJA2 mRNA (PMID 25613284)
- [Tetradecanoylphorbol Acetate co-treated with Ionomycin] affects the expression of PKM mRNA (PMID 25613284)
- [Tetradecanoylphorbol Acetate co-treated with Ionomycin] results in increased expression of PKMYT1 mRNA (PMID 25613284)
- [Tetradecanoylphorbol Acetate co-treated with Ionomycin] results in increased expression of PKNOX1 mRNA (PMID 25613284)
- [Tetradecanoylphorbol Acetate co-treated with Ionomycin] results in increased expression of PLA2G12A mRNA (PMID 25613284)
- [Tetradecanoylphorbol Acetate co-treated with Ionomycin] results in decreased expression of PLA2G4A mRNA (PMID 25613284)
- [Tetradecanoylphorbol Acetate co-treated with Ionomycin] results in decreased expression of PLA2G7 mRNA (PMID 25613284)
- [Tetradecanoylphorbol Acetate co-treated with Ionomycin] results in increased expression of PLAA mRNA (PMID 25613284)
- [Tetradecanoylphorbol Acetate co-treated with Ionomycin] results in decreased expression of PLAAT3 mRNA (PMID 25613284)
- [Tetradecanoylphorbol Acetate co-treated with Ionomycin] results in decreased expression of PLAC8 mRNA (PMID 25613284)
- [Tetradecanoylphorbol Acetate co-treated with Ionomycin] results in increased expression of PLAU mRNA (PMID 25613284)
- [Tetradecanoylphorbol Acetate co-treated with Ionomycin] results in decreased expression of PLAUR mRNA (PMID 25613284)
- [Tetradecanoylphorbol Acetate co-treated with Ionomycin] results in decreased expression of PLB1 mRNA (PMID 25613284)
- [Tetradecanoylphorbol Acetate co-treated with Ionomycin] results in decreased expression of PLBD2 mRNA (PMID 25613284)
- [Tetradecanoylphorbol Acetate co-treated with Ionomycin] results in decreased expression of PLCB2 mRNA (PMID 25613284)
- [Tetradecanoylphorbol Acetate co-treated with Ionomycin] results in decreased expression of PLCD3 mRNA (PMID 25613284)
- [Tetradecanoylphorbol Acetate co-treated with Ionomycin] results in increased expression of PLCG1 mRNA (PMID 25613284)
- [Tetradecanoylphorbol Acetate co-treated with Ionomycin] results in increased expression of PLEK mRNA (PMID 25613284)
- [Tetradecanoylphorbol Acetate co-treated with Ionomycin] results in decreased expression of PLEKHA2 mRNA (PMID 25613284)
- [Tetradecanoylphorbol Acetate co-treated with Ionomycin] results in decreased expression of PLEKHA3 mRNA (PMID 25613284)
- [Tetradecanoylphorbol Acetate co-treated with Ionomycin] results in decreased expression of PLEKHF2 mRNA (PMID 25613284)
- [Tetradecanoylphorbol Acetate co-treated with Ionomycin] results in decreased expression of PLEKHG3 mRNA (PMID 25613284)
- [Tetradecanoylphorbol Acetate co-treated with Ionomycin] results in decreased expression of PLEKHM1 mRNA (PMID 25613284)
- [Tetradecanoylphorbol Acetate co-treated with Ionomycin] affects the expression of PLEKHM2 mRNA (PMID 25613284)
- [Tetradecanoylphorbol Acetate co-treated with Ionomycin] results in decreased expression of PLEKHM3 mRNA (PMID 25613284)
- [Tetradecanoylphorbol Acetate co-treated with Ionomycin] results in decreased expression of PLEKHO1 mRNA (PMID 25613284)
- [Tetradecanoylphorbol Acetate co-treated with Ionomycin] results in decreased expression of PLET1 mRNA (PMID 25613284)
- [Tetradecanoylphorbol Acetate co-treated with Ionomycin] results in increased expression of PLGRKT mRNA (PMID 25613284)
- [Tetradecanoylphorbol Acetate co-treated with Ionomycin] results in decreased expression of PLIN2 mRNA (PMID 25613284)
- [Tetradecanoylphorbol Acetate co-treated with Ionomycin] affects the expression of PLK1 mRNA (PMID 25613284)
- [Tetradecanoylphorbol Acetate co-treated with Ionomycin] results in increased expression of PLK2 mRNA (PMID 25613284)
- [Tetradecanoylphorbol Acetate co-treated with Ionomycin] results in increased expression of PLK4 mRNA (PMID 25613284)
- [Tetradecanoylphorbol Acetate co-treated with Ionomycin] results in increased expression of PLOD2 mRNA (PMID 25613284)
- [Tetradecanoylphorbol Acetate co-treated with Ionomycin] results in decreased expression of PLTP mRNA (PMID 25613284)
- [Tetradecanoylphorbol Acetate co-treated with Ionomycin] results in decreased expression of PLXDC2 mRNA (PMID 25613284)
- [Tetradecanoylphorbol Acetate co-treated with Ionomycin] results in decreased expression of PLXNC1 mRNA (PMID 25613284)
- [Tetradecanoylphorbol Acetate co-treated with Ionomycin] results in increased expression of PMM1 mRNA (PMID 25613284)
- [Tetradecanoylphorbol Acetate co-treated with Ionomycin] results in increased expression of PMS1 mRNA (PMID 25613284)
- [Tetradecanoylphorbol Acetate co-treated with Ionomycin] results in decreased expression of PNOC mRNA (PMID 25613284)
- [Tetradecanoylphorbol Acetate co-treated with Ionomycin] results in increased expression of PNP mRNA (PMID 25613284)
- [Tetradecanoylphorbol Acetate co-treated with Ionomycin] results in decreased expression of PNPLA6 mRNA (PMID 25613284)
- [Tetradecanoylphorbol Acetate co-treated with Ionomycin] results in decreased expression of PNPLA8 mRNA (PMID 25613284)
- [Tetradecanoylphorbol Acetate co-treated with Ionomycin] results in increased expression of PNPT1 mRNA (PMID 25613284)
- [Tetradecanoylphorbol Acetate co-treated with Ionomycin] results in decreased expression of PNRC1 mRNA (PMID 25613284)
- [Tetradecanoylphorbol Acetate co-treated with Ionomycin] results in decreased expression of POGLUT1 mRNA (PMID 25613284)
- [Tetradecanoylphorbol Acetate co-treated with Ionomycin] results in increased expression of POGLUT2 mRNA (PMID 25613284)
- [Tetradecanoylphorbol Acetate co-treated with Ionomycin] results in increased expression of POLA1 mRNA (PMID 25613284)
- [Tetradecanoylphorbol Acetate co-treated with Ionomycin] results in increased expression of POLA2 mRNA (PMID 25613284)
- [Tetradecanoylphorbol Acetate co-treated with Ionomycin] results in increased expression of POLD2 mRNA (PMID 25613284)
- [Tetradecanoylphorbol Acetate co-treated with Ionomycin] results in increased expression of POLD3 mRNA (PMID 25613284)
- [Tetradecanoylphorbol Acetate co-treated with Ionomycin] results in decreased expression of POLD4 mRNA (PMID 25613284)
- [Tetradecanoylphorbol Acetate co-treated with Ionomycin] results in increased expression of POLE mRNA (PMID 25613284)
- [Tetradecanoylphorbol Acetate co-treated with Ionomycin] results in increased expression of POLE2 mRNA (PMID 25613284)
- [Tetradecanoylphorbol Acetate co-treated with Ionomycin] affects the expression of POLG2 mRNA (PMID 25613284)
- [Tetradecanoylphorbol Acetate co-treated with Ionomycin] results in decreased expression of POLI mRNA (PMID 25613284)
- [Tetradecanoylphorbol Acetate co-treated with Ionomycin] results in increased expression of POLQ mRNA (PMID 25613284)
- [Tetradecanoylphorbol Acetate co-treated with Ionomycin] results in increased expression of POLR1B mRNA (PMID 25613284)
- [Tetradecanoylphorbol Acetate co-treated with Ionomycin] results in increased expression of POLR1C mRNA (PMID 25613284)
- [Tetradecanoylphorbol Acetate co-treated with Ionomycin] results in increased expression of POLR1E mRNA (PMID 25613284)
- [Tetradecanoylphorbol Acetate co-treated with Ionomycin] results in increased expression of POLR1F mRNA (PMID 25613284)
- [Tetradecanoylphorbol Acetate co-treated with Ionomycin] results in increased expression of POLR1H mRNA (PMID 25613284)
- [Tetradecanoylphorbol Acetate co-treated with Ionomycin] results in increased expression of POLR2F mRNA (PMID 25613284)
- [Tetradecanoylphorbol Acetate co-treated with Ionomycin] results in increased expression of POLR2G mRNA (PMID 25613284)
- [Tetradecanoylphorbol Acetate co-treated with Ionomycin] results in increased expression of POLR2H mRNA (PMID 25613284)
- [Tetradecanoylphorbol Acetate co-treated with Ionomycin] results in decreased expression of POLR2J mRNA (PMID 25613284)
- [Tetradecanoylphorbol Acetate co-treated with Ionomycin] results in increased expression of POLR3D mRNA (PMID 25613284)
- [Tetradecanoylphorbol Acetate co-treated with Ionomycin] results in increased expression of POLR3E mRNA (PMID 25613284)
- [Tetradecanoylphorbol Acetate co-treated with Ionomycin] results in increased expression of POLR3F mRNA (PMID 25613284)
- [Tetradecanoylphorbol Acetate co-treated with Ionomycin] results in increased expression of POLR3G mRNA (PMID 25613284)
- [Tetradecanoylphorbol Acetate co-treated with Ionomycin] results in decreased expression of POLR3GL mRNA (PMID 25613284)
- [Tetradecanoylphorbol Acetate co-treated with Ionomycin] results in increased expression of POLR3H mRNA (PMID 25613284)
- [Tetradecanoylphorbol Acetate co-treated with Ionomycin] results in increased expression of POMGNT1 mRNA (PMID 25613284)
- [Tetradecanoylphorbol Acetate co-treated with Ionomycin] results in increased expression of POMP mRNA (PMID 25613284)
- [Tetradecanoylphorbol Acetate co-treated with Ionomycin] results in decreased expression of PON3 mRNA (PMID 25613284)
- [Tetradecanoylphorbol Acetate co-treated with Ionomycin] results in increased expression of POP5 mRNA (PMID 25613284)
- [Tetradecanoylphorbol Acetate co-treated with Ionomycin] results in increased expression of POU2F2 mRNA (PMID 25613284)
- [Tetradecanoylphorbol Acetate co-treated with Ionomycin] results in increased expression of PPA1 mRNA (PMID 25613284)
- [Tetradecanoylphorbol Acetate co-treated with Ionomycin] results in increased expression of PPAP2A mRNA (PMID 25613284)
- [Tetradecanoylphorbol Acetate co-treated with Ionomycin] results in decreased expression of PPARGC1A mRNA (PMID 25613284)
- [Tetradecanoylphorbol Acetate co-treated with Ionomycin] affects the expression of PPARGC1B mRNA (PMID 25613284)
- [Tetradecanoylphorbol Acetate co-treated with Ionomycin] results in increased expression of PPAT mRNA (PMID 25613284)
- [Tetradecanoylphorbol Acetate co-treated with Ionomycin] results in decreased expression of PPCDC mRNA (PMID 25613284)
- [Tetradecanoylphorbol Acetate co-treated with Ionomycin] results in decreased expression of PPFIBP2 mRNA (PMID 25613284)
- [Tetradecanoylphorbol Acetate co-treated with Ionomycin] results in increased expression of PPHLN1 mRNA (PMID 25613284)
- [Tetradecanoylphorbol Acetate co-treated with Ionomycin] results in increased expression of PPID mRNA (PMID 25613284)
- [Tetradecanoylphorbol Acetate co-treated with Ionomycin] results in increased expression of PPIF mRNA (PMID 25613284)
- [Tetradecanoylphorbol Acetate co-treated with Ionomycin] results in increased expression of PPIG mRNA (PMID 25613284)
- [Tetradecanoylphorbol Acetate co-treated with Ionomycin] results in increased expression of PPIL1 mRNA (PMID 25613284)
- [Tetradecanoylphorbol Acetate co-treated with Ionomycin] affects the expression of PPIL3 mRNA (PMID 25613284)
- [Tetradecanoylphorbol Acetate co-treated with Ionomycin] results in increased expression of PPIL4 mRNA (PMID 25613284)
- [Tetradecanoylphorbol Acetate co-treated with Ionomycin] results in increased expression of PPIP5K2 mRNA (PMID 25613284)
- [Tetradecanoylphorbol Acetate co-treated with Ionomycin] results in increased expression of PPM1G mRNA (PMID 25613284)
- [Tetradecanoylphorbol Acetate co-treated with Ionomycin] results in decreased expression of PPP1CA mRNA (PMID 25613284)
- [Tetradecanoylphorbol Acetate co-treated with Ionomycin] results in decreased expression of PPP1CB mRNA (PMID 25613284)
- [Tetradecanoylphorbol Acetate co-treated with Ionomycin] results in increased expression of PPP1CC mRNA (PMID 25613284)
- [Tetradecanoylphorbol Acetate co-treated with Ionomycin] results in decreased expression of PPP1R12A mRNA (PMID 25613284)
- [Tetradecanoylphorbol Acetate co-treated with Ionomycin] results in decreased expression of PPP1R13B mRNA (PMID 25613284)
- [Tetradecanoylphorbol Acetate co-treated with Ionomycin] affects the expression of PPP1R15A mRNA (PMID 25613284)
- [Tetradecanoylphorbol Acetate co-treated with Ionomycin] results in decreased expression of PPP1R18 mRNA (PMID 25613284)
- [Tetradecanoylphorbol Acetate co-treated with Ionomycin] results in increased expression of PPP1R2 mRNA (PMID 25613284)
- [Tetradecanoylphorbol Acetate co-treated with Ionomycin] results in decreased expression of PPP1R35 mRNA (PMID 25613284)
- [Tetradecanoylphorbol Acetate co-treated with Ionomycin] results in increased expression of PPP2R3C mRNA (PMID 25613284)
- [Tetradecanoylphorbol Acetate co-treated with Ionomycin] results in decreased expression of PPP2R5A mRNA (PMID 25613284)
- [Tetradecanoylphorbol Acetate co-treated with Ionomycin] results in decreased expression of PPP2R5C mRNA (PMID 25613284)
- [Tetradecanoylphorbol Acetate co-treated with Ionomycin] results in increased expression of PPP2R5D mRNA (PMID 25613284)
- [Tetradecanoylphorbol Acetate co-treated with Ionomycin] results in decreased expression of PPP3CC mRNA (PMID 25613284)
- [Tetradecanoylphorbol Acetate co-treated with Ionomycin] results in increased expression of PPRC1 mRNA (PMID 25613284)
- [Tetradecanoylphorbol Acetate co-treated with Ionomycin] results in increased expression of PPTC7 mRNA (PMID 25613284)
- [Tetradecanoylphorbol Acetate co-treated with Ionomycin] results in increased expression of PQBP1 mRNA (PMID 25613284)
- [Tetradecanoylphorbol Acetate co-treated with Ionomycin] results in decreased expression of PRADC1 mRNA (PMID 25613284)
- [Tetradecanoylphorbol Acetate co-treated with Ionomycin] results in decreased expression of PRAM1 mRNA (PMID 25613284)
- [Tetradecanoylphorbol Acetate co-treated with Ionomycin] results in increased expression of PRC1 mRNA (PMID 25613284)
